Curated chemical-gene interactions, Comparative Toxicogenomics Database
Organism: Rattus norvegicus

Interactions in context:
- the compound inhibits the reaction [Haloperidol results in increased expression of DRD2 protein] (PMID 8115415)

Compound: cyclo(leucylglycine) (MeSH C021166)
